4-Oxalomesaconate (cpd02707) in ModelSEED biochemistry

formula C7H3O7, charge -3, mass 199.0; SMILES O=C([O-])/C=C(\CC(=O)C(=O)[O-])C(=O)[O-]; InChIKey ODTDYYZJDQGKQT-NSCUHMNNSA-K

Synonyms: (1E)-4-oxobut-1-ene-1,2,4-tricarboxylate; (1E)-4-Oxobut-1-ene-1,2,4-tricarboxylate; (E)-3-carboxy-5-oxo-2-hexenedioic-acid; (E)-4-Oxobut-1-ene-1,2,4-tricarboxylate; 4-Oxalmesaconic acid; 4-oxalmesaconic acid; OMAketo; gamma-oxalomesaconate

KEGG C04434; MetaCyc 4-OXALOMESACONATE

Formed in:
- 4-Carboxy-4-hydroxy-2-oxoadipate <=> H2O + 4-Oxalomesaconate (rxn03089, EC 4.2.1.83)
- O2 + Gallate => 2 H+ + 4-Oxalomesaconate (rxn16409, EC 1.13.11.57)
- H2O + 2-Pyrone-4,6-dicarboxylate => H+ + 4-Oxalomesaconate (rxn23791, EC 3.1.1.57)
- H2O + 4-Carboxy-2-hydroxy-6-methoxy-6-oxohexa-2,4-dienoate => H+ + Methanol + 4-Oxalomesaconate (rxn39934)
Consumed in:
- 4-Oxalomesaconate <=> 4-Carboxy-2-hydroxyhexa-2,4-dienedioate (rxn07630, EC 5.3.3.10)
- 4-Oxalomesaconate <=> 4-Carboxy-2-hydroxy-cis,cis-muconate (rxn16552, EC 5.3.2.8, 5.3.3.16)